B-WICH complex positively regulates rRNA expression

Organism: Homo sapiens
Source: Reactome R-HSA-5250924; GO: transcription initiation-coupled chromatin remodeling (GO:0045815)

The B-WICH complex is a large 3 Mdalton complex containing SMARCA5 (SNF2H), BAZ1B (WSTF), ERCC6 (CSB), MYO1C (Nuclear myosin 1c), SF3B1, DEK, MYBBP1A, and DDX21 (Cavellan et al. 2006, Percipalle et al. 2006, Vintermist et al. 2001, Sarshad et al. 2013, Shen et al. 2013, reviewed in Percipalle and Farrants 2006). B-WICH is found at active rRNA genes as well as at 5S rRNA and 7SL RNA genes. B-WICH appears to remodel chromatin and recruit histone acetyltransferases that modify histones to transcriptionally active states.
PMID: 16514417, 23667505, 16574391, 16603771, 21559432, 23555303

Parent pathway: Positive epigenetic regulation of rRNA expression

Steps in order:

Step 1: B-WICH complex binds rDNA promoter
Equation: MYO1C:ACTB + CSB dimer + rDNA Promoter + DDX21 + RNA Polymerase I Holoenzyme + BAZ1B + DEK + SMARCA5 + MYBBP1A + SL1 + SF3B1 -> B-WICH:rDNA Promoter:SL1:RNA Pol I + ACTB
Takes place in: nucleoplasm
Activators (+): GSK3B
Active rRNA genes are bound by the B‑WICH multiprotein complex (Cavellan et al. 2006, Percipalle et al. 2006). B-WICH binds the promoter region of the gene (Percipalle et al. 2006, Sarshad et al. 2013). The MYO1C component of the B-WICH complex binds chromatin and interacts with SMARCA5. Binding causes 200 bp of chromatin at the promoter to adopt a more open configuration and contributes to epigenetic modifications compatible with transcription activation (Vintermist et al. 2011, Sarshad et al. 2013). At the rRNA gene promoter the SMARCA5-MYOIC interaction is excluded when MYOIC interacts with actin in complex with RNA polymerase I (Sarshad et al. 2013). Binding of MYOIC to chromatin is regulated by GSK3beta-dependent phosphorylation that targets the MYOIC chromatin binding domain (Sarshad et al. 2014). Binding of MYOIC to the RNA polymerase I is partly mediated via phosphorylated TIF1A (Philimonenko et al. 2004). Binding of B‑WICH to rRNA genes requires MYOIC to be recruited to active rRNA genes and this mechanism appears to be a requirement to activate and maintain transcription by RNA polymerase I (Percipalle et al. 2006, Sarshad et al. 2013, Sarshad et al. 2014, reviewed in Sarshad and Percipalle 2014).
Nuclear myosin 1 is positively regulated by the glycogen synthase kinase (GSK3beta) by direct phosphorylation (Sarshad et al. 2014). NM1 phosphorylation is a requirement for NM1 to bind to the chromatin. In the absence of GSK3beta dependent phosphorylation NM1 is polyubiquitinated by the E3 ligase UBR5 and degraded by the proteasome and rRNA synthesis is not activated (Sarshad et al. 2014).
Where:
  MYO1C:ACTB = complex of MYO1C-3, ACTB
  CSB dimer = complex of 2 ERCC6
  RNA Polymerase I Holoenzyme = complex of POLR1D, CD3EAP (POLR1G), POLR1E, POLR2H, ZNRD1 (POLR1H), POLR2E, POLR2L, POLR2K, POLR1B, POLR1A, POLR1C, TWISTNB (POLR1F), POLR2F
  SL1 = complex of TBP, TAF1D, TAF1A, TAF1B, TAF1C
  B-WICH:rDNA Promoter:SL1:RNA Pol I = complex of B-WICH, rDNA Promoter, RNA Polymerase I Holoenzyme, SL1
  B-WICH = complex of CSB dimer, MYO1C-3, DDX21, BAZ1B, DEK, SMARCA5, MYBBP1A, SF3B1
PMID: 16514417, 24952918, 15558034, 24901984, 16603771, 21559432, 23555303
Leads to: step 2

Step 2: B-WICH recruits histone acetyltransferases
Equation: KAT2A + B-WICH:rDNA Promoter:SL1:RNA Pol I + KAT2B + EP300 -> B-WICH:rDNA Promoter:PCAF:GCN5:p300
Takes place in: nucleoplasm
Direct interactions between BAZ1B (WSTF) and histone acetyltransferases KAT2B, KAT2A, and EP300 are weak (Vintermist et al. 2011) so the acetyltransferases may interact with other subunits of B‑WICH or with proteins not in the B‑WICH complex. The ERCC6 (CSB) component of B‑WICH and MYOIC interact with KAT2B (PCAF) (Sarshad et al. 2013, Shen et al. 2013). The histone acetyltransferases are believed to acetylate histone H3 at lysine‑9 in rDNA since this modification is reduced in WSTF and MYOIC knockdown cells (Vintermist et al. 2011, Sarshad et al. 2013). Knockdown of KAT2B causes loss of acetylation on histone H4 and on histone H3 at lysine‑9 (Shen et al. 2013).
Where:
  B-WICH:rDNA Promoter:PCAF:GCN5:p300 = complex of KAT2A, KAT2B, B-WICH:rDNA Promoter:SL1:RNA Pol I, EP300
PMID: 23667505, 21559432, 23555303
Leads to: step 3

Step 3: B-WICH:histone acetyltransferase acetylates histone H3 at lysine-9
Equation: Nucleosome (Deacetylated) + 2 Ac-CoA -> Nucleosome (H3K9ac) + 2 CoA
Takes place in: nucleoplasm
Catalyst: B-WICH:rDNA Promoter:PCAF:GCN5:p300, histone acetyltransferase activity (active unit: KAT2B) (EC 2.3.1.48)
Histone acetyltransferases recruited by the B‑WICH complex acetylate histone H3 at lysine‑9. Knockdown of the BAZ1B (WSTF) and MYOIC components of B‑WICH cause a loss of histone acetyltransferases KAT2B (PCAF), KAT2A (GCN5), and EP300 (p300) and a reduction of acetylated histone H3. Knockdown of KAT2B (PCAF) causes a reduction in acetylation of histone H3 at lysine‑9, leading to reduced rRNA synthesis levels (Sarshad et al. 2013, Shen et al. 2013).
Where:
  Nucleosome (Deacetylated) = complex of 2 HIST1H4 (H4C1), 2 Histone H2B, 2 Histone H2A, 2 Histone H3
  Histone H2B = any of HIST1H2BK, HIST3H2BB, HIST1H2BA (H2BC1), HIST1H2BC (H2BC4), HIST1H2BD (H2BC5), HIST1H2BL, HIST1H2BN, HIST1H2BM, HIST1H2BB (H2BC3), HIST1H2BH (H2BC9), HIST1H2BO, HIST2H2BE, HIST1H2BJ, H2BFS (H2BC12L)
  Histone H2A = any of Histone H2A-Bbd (H2AB1), HIST1H2AB (H2AC4), HIST1H2AJ, HIST1H2AD (H2AC7), HIST1H2AC (H2AC6), HIST2H2AA3, HIST2H2AC, H2AFJ (H2AJ), H2AFV (H2AZ2), H2AFX (H2AX)
  Histone H3 = any of HIST1H3A (H3C1), HIST2H3A (H3C15), H3F3A (H3-3A)
  Ac-CoA = acetyl-CoA(4-)
  Nucleosome (H3K9ac) = complex of 2 HIST1H4 (H4C1), 2 Histone H2B, 2 H3K9ac, 2 Histone H2A
  H3K9ac = any of Histone H3a (H3C1) {N6-acetyl-L-lysine at 10}, Ack10-HIST2H3A (H3C15), AcK10-H3F3A (H3-3A)
  Ack10-HIST2H3A (H3C15): with N6-acetyl-L-lysine at 10
  AcK10-H3F3A (H3-3A): with N6-acetyl-L-lysine at 10
  CoA = coenzyme A(4-)
PMID: 23667505, 23555303

Members (59): ACTB, BAZ1B, DDX21, DEK, EP300, ERCC6, GSK3B, H2AB1, H2AC14, H2AC18, H2AC20, H2AC4, H2AC6, H2AC7, H2AJ, H2AX, H2AZ2, H2BC1, H2BC11, H2BC12, H2BC12L, H2BC13, H2BC14, H2BC15, H2BC17, H2BC21, H2BC26, H2BC3, H2BC4, H2BC5, H2BC9, H3-3A, H3C1, H3C15, H4C1, KAT2A, KAT2B, MYBBP1A, MYO1C, POLR1A, POLR1B, POLR1C, POLR1D, POLR1E, POLR1F, POLR1G, POLR1H, POLR2E, POLR2F, POLR2H, POLR2K, POLR2L, SF3B1, SMARCA5, TAF1A, TAF1B, TAF1C, TAF1D, TBP